Syt17 (MGI:MGI:104966)
GO-CAM causal activity model. Organism: Mus musculus.

Other statements:
- Syt17 (located in trans-Golgi network) [direct assay: PMID 11716773]